SEED subsystem: Soluble cytochromes and functionally related electron carriers

Cytochromes are found in most organisms that carry out electron transport through membrane-bound chains of carriers, regardless of the ultimate oxidant. Thus, cytochromess are not only present in chloroplasts and mitochondrial and aerobic bacterial respiratory chains but are also found in facultative anaerobes, obligate anaerobes, facultative photoheterotrophs, and the cyanobacteria. Electron transfer from the b6f or bc1 complexes may be mediated by more than one type of mobile cyt c. In some organisms there are membrane bound forms of known soluble cytochromes.